MNXR165853: reaction in the MetaNetX namespace

Reaction: 2-oxoglutarate (MNXM1368744) + N-(2-aminobutanoyl)glycine (MNXM747766) = N-(4-carboxy-4-oxobutanoyl)-L-ethylglycylglycine (MNXM747765) + H2O (WATER)
Mass and charge balanced.
Compounds:
- 2-oxoglutarate (MNXM1368744; chebi:16810), C5H4O5, charge -2, SMILES O=C([O-])CCC(=O)C(=O)[O-]
- N-(2-aminobutanoyl)glycine (MNXM747766; chebi:144699), C6H12N2O3, charge 0, SMILES CC[C@H]([NH3+])C(=O)NCC(=O)[O-]
- N-(4-carboxy-4-oxobutanoyl)-L-ethylglycylglycine (MNXM747765; chebi:144697), C11H14N2O7, charge -2, SMILES CC[C@H](NC(=O)CCC(=O)C(=O)[O-])C(=O)NCC(=O)[O-]
- H2O (WATER; mnx:WATER), H2O, charge 0, SMILES [H]O[H]

The same reaction in each source database:
- Rhea 17125: N-(4-carboxy-4-oxobutanoyl)-L-ethylglycylglycine + H2O = N-(2-aminobutanoyl)glycine + 2-oxoglutarate
